Protein complexes predicted from mass spectrometry experiments, hu.MAP 3.0, confidence level 6 of 6 (1 is the highest)
Organism: Homo sapiens

Complex 11839.1: F5, OLR1, MMRN1, OPTC
Complex 11840.1: MAP1B, NOXO1, CAPN10
Complex 11841.1: RNASET2, MAPK10, FGD6, ZNF586
Complex 11842.1: TIMP2, WNT3, WNT3A
Complex 11843.1: GADD45G, EGR1, NR4A1, MIDN
Complex 11844.1: ZNF563, LRP1B
Complex 11845.1: PROZ, FOXG1, SIK2
Complex 11846.1: ATAD2, DHX37, FSAF1
Complex 11847.1: HOXC8, ANK3, MAPK8IP2, TTLL4, RAPGEF5, AHSP, MAPK8IP3, MAPK8IP1
Complex 11848.1: FGD1, SH3PXD2A, PHF3
Complex 11849.1: PIK3C2B, SH3YL1
Complex 11850.1: MRAS, PKLR, SRD5A2, LRRC3B
Complex 11851.1: KRAS, RAP1GDS1, TOP1MT
Complex 11852.1: RHBDL1, PTPN14, MAGI3, MAGI2
Complex 11853.1: DHRS3, OXNAD1, INTS15, FEM1A, INTS13, INTS10
Complex 11854.1: SNCG, POU4F3, USP38
Complex 11855.1: VEPH1, VMAC, BANP
Complex 11856.1: SLIT3, HOXC6, CCL3, EMX1, SEMA3F, ENPP2, FJX1, NDNF, COL26A1, CRISPLD1, BEX4, HS3ST3B1
Complex 11857.1: AREG, L1CAM, IL6ST, MCAM, JAG1, CNTN1, TPBG, MEST, SNED1, CD101, IGSF9, CTSZ
Complex 11858.1: WHR1, MFAP5, TNNI3K, ASB3
Complex 11859.1: CSF2, PLEK, MAP4, CNN3, CNN2
Complex 11860.1: RAB19, A6NDJ8, AQP9, RAB34, RAB3A, RAB4A, RAB5A, RAB6A, CHM, CHML, GDI1, RABIF, GDI2, RAB5C, RAB9A, RABGGTB, RAB8A, RAB4B, RAB2A, RAB10, RAB31, RAB32, RAB33A, ZSWIM7, RAB41, RAB12, ZBTB49, MICALL2, PGBD5, RAB2B, RABGGTA, RAB8B, RAB24, RAB7B, SYTL4, RAB3C, PPP1R16A, RAB33B, RAB6C, RAB1B, RAB9B, RAB6B, RAB22A, RAB26
Complex 11861.1: RHOD, DIAPH1, DIAPH2, RHOC, C1orf198, DAAM1, CPQ
Complex 11862.1: CFAP141, DPP3
Complex 11863.1: CHN1, PTGDS, CHN2, EHBP1
Complex 11864.1: LRAT, RBIS
Complex 11865.1: ZNF17, EFEMP1, LTBP2, ZKSCAN2, ZNF497, ZNF627, ZNF526, ZNF775, ZNF594, ZNF607, ZNF251
Complex 11866.1: IL1R1, IL1RN
Complex 11867.1: TUSC2, ADAD2
Complex 11868.1: RAB29, SERPINA7
Complex 11869.1: SLMAP, RABEP1, CCDC186, TAX1BP1, CEP192, RABEP2, RABGEF1
Complex 11870.1: PAICS, CSNK1G2, TIGIT
Complex 11871.1: SIAH2, DLD, ARMS2, DLST, KGD4, PRR20C, OGDH, EXOC3L2, PAGE2B, SIAH1, TCAIM, OGDHL
Complex 11872.1: TK2, NHLRC1, CTNNBIP1
Complex 11873.1: ERC2, ELAVL4, DGUOK, ADAMTS18, PNRC2
Complex 11874.1: PRMT3, BYSL, PDCD2, TAX1BP1, PDCD2L, ZNF277
Complex 11875.1: VWA5A, JRK, MCM8
Complex 11876.1: P01848, ITPK1
Complex 11877.1: PDHX, PDHA1, DLAT, PDHB, PDHA2, CA5A, STAT5A, STAT5B, FOXD4, PDK1, PDK2, PDK3, PDK4, FOXD4L1
Complex 11878.1: LDHC, SLC24A3
